Regulon: SPT7 regulon
Species: Saccharomyces cerevisiae S288c
Database: YEASTRACT+
Systematic name: YBR081C
Product: SAGA histone acetyltransferase complex subunit SPT7
Targets: 1 genes: 0 with DNA binding evidence, 1 with expression evidence, 0 with both
Sign: positive means that the factor raises the gene's expression

Northern blot - wt vs TF mutant (indirect evidence; Martens 2005, PMID 16291644). Strain S288C. Condition: YPD. Genes negatively regulated (1):
SER3
